iAM_Pv461: Oxidative Phosphorylation
Organism: Plasmodium vivax Sal-1
9 reactions and 28 genes.
The model file names no subsystems; reactions are grouped by the subsystem or pathway that their identifiers have in BiGG, VMH, KEGG or MetaCyc, so a group may be only a fragment of its pathway.

- H+ + Nicotinamide adenine dinucleotide - reduced + Ubiquinone-8 -> Nicotinamide adenine dinucleotide + Ubiquinol-8 in the mitochondria. NADH:ubiquinone oxidoreductase Complex I, encoded by PVX_099180.
- H2O + Diphosphate -> H+ + 2 Phosphate in the chloroplast. Inorganic diphosphatase, encoded by PVX_095420 or PVX_100710 or PVX_117625.
- H2O + Diphosphate -> H+ + 2 Phosphate in the mitochondria. Inorganic diphosphatase (EC 3.6.1.1), encoded by PVX_095420 or PVX_100710 or PVX_117625.
- H+ + Nicotinamide adenine dinucleotide phosphate - reduced + Oxidized thioredoxin -> Nicotinamide adenine dinucleotide phosphate + Reduced thioredoxin in the cytosol. Thioredoxin reductase (NADPH) (EC 1.8.1.9, 1.6.4.5), encoded by (PVX_085490 or PVX_099600) and PVX_117605.
- ATP + Phosphate <-> ADP + Diphosphate in the cytosol. Polyphosphate kinase, encoded by PVX_124150.
- ATP + Diphosphate <-> ADP + Inorganic triphosphate in the cytosol. Polyphosphate kinase, encoded by PVX_124150.
- ADP [mitochondria] + 4 H+ [cytosol] + Phosphate [mitochondria] -> ATP [mitochondria] + H2O [mitochondria] + 3 H+ [mitochondria]. ATP synthase (four protons for one ATP) (EC 3.6.3.14), encoded by PVX_002685 and PVX_087720 and PVX_087835 and PVX_092970 and PVX_094485 and PVX_100735 and PVX_122330 and PVX_122395 and PVX_122980.
- 4 Ferrocytochrome C [mitochondria] + 8 H+ [mitochondria] + O2 [mitochondria] -> 4 Ferricytochrome c [mitochondria] + 2 H2O [mitochondria] + 4 H+ [cytosol]. Cytochromecoxidase,mitochondrialComplexIV (EC 1.9.3.1), encoded by PVX_084995 and PVX_099830 and PVX_099845 and PVX_115045 and cox1 and PVX_244295 and PVX_118645 and PVX_094735.
- Flavin adenine dinucleotide reduced + Fumarate -> Flavin adenine dinucleotide oxidized + Succinate in the mitochondria. Fumarate reductase (EC 1.3.5.1), encoded by PVX_111005 and PVX_123345 and PVX_113690.

Genes: PVX_099180, PVX_095420, PVX_100710, PVX_117625, PVX_085490, PVX_099600, PVX_117605, PVX_124150, PVX_002685, PVX_087720, PVX_087835, PVX_092970, PVX_094485, PVX_100735, PVX_122330, PVX_122395, PVX_122980, PVX_084995, PVX_099830, PVX_099845, PVX_115045, cox1, PVX_244295, PVX_118645, PVX_094735, PVX_111005, PVX_123345, PVX_113690